Pathway figure: The proposed synthesis pathway of phenylpropanoids in Selaginella moellendorffii
Paper: Cloning and Functional Characterization of Two 4-Coumarate: CoA Ligase Genes from Selaginella moellendorffii. Xin-Yan Liu, et al. Molecules. 2018 Mar;23(3):595. PMC6017068, F1

Caption: The proposed synthesis pathway of phenylpropanoids in Selaginella moellendorffii. PAL: phenylalanine ammonia lyase, C4H: cinnamate 4-hydroxylase, 4CL: 4-coumarate: CoA ligase, C3H: 4-coumarate 3-hydroxylase, COMT: caffeic acid O-methyl transferase, HCT: p-hydroxy cinnamoyl transferase, CCoAOMT: caffeoyl-CoA O-methyltransferase, CHS: chalcone synthase.
